Regulator: enalapril
Type: chemical
Organism: Homo sapiens
Identifier: CHEBI:4784

Targets:
1. enalapril (chemical) down-regulates the activity of ACE by chemical inhibition. PMID 7527095